Caption: The activation of the coagulation system starts with the activity of tissue factor. At the onset, the TF-FVIIa complex activates Factor IX and Factor X. The TF-FVIIa-FXa complex produces a small amount of thrombin but is rapidly inhibited by the TFPI. The result of the initial stage is only the production of a small amount of thrombin. In the amplification phase, the small amount of thrombin produced at the initial stage results in the activation of platelets and conversion of factors XI, V, and VIII to activated factors. Activated platelet recalled at the site of injury and exposed using membrane phospholipids provide a procoagulant surface to continue the coagulation process in the developmental phase. In the developmental stage, IXa and FVIIIa factors on the surface of platelets form a complex of tyrosine which converts factor X to Xa. Then, FXa, as well as FVa and calcium, forms the prothrombinase complex, which rapidly activates the prothrombin to the thrombin and generating a large amount of thrombin at this stage leads to the formation of a fibrin network. TFPI = Tissue factor pathway inhibitor
Paper: Rotational thromboelastometry and patient blood management: A narrative review. Elham Khalaf-Adeli, et al. Asian J Transfus Sci. 2025;19(1). PMC12364062, F1
Pathway figure: Activation of the coagulation system starts with the activity of tissue factor
